MNXR177686: nitrite reductase complex

Reaction: nitrite + 6 a reduced cytochrome c552 + 8 H(+) = 6 an oxidized cytochrome c552 + NH4(+) + 2 H2O
Mass and charge balanced.
Compounds:
- nitrite (MNXM107; chebi:16301), NO2, charge -1, SMILES O=N[O-]
- a reduced cytochrome c552 (MNXM11249; metacycM:Cytochromes-C552-Red), C34H32FeN4O4S2*2, charge -2, SMILES [*]SC(C)C1=C(C)C2=CC3=C(C(C)S[*])C(C)=C4C=C5C(C)=C(CCC(=O)[O-])C6=[N+]5[Fe-2]5(N7C(=CC1=[N+]25)C(C)=C(CCC(=O)[O-])C7=C6)N43
- H(+) (MNXM1; mnx:PROTON), H, charge 1, SMILES [H+]
- an oxidized cytochrome c552 (MNXM11248; metacycM:Cytochromes-C552-Ox), C34H32FeN4O4S2*2, charge -1, SMILES [*]SC(C)C1=C(C)C2=CC3=C(C(C)S[*])C(C)=C4C=C5C(C)=C(CCC(=O)[O-])C6=[N+]5[Fe-]5(N7C(=CC1=[N+]25)C(C)=C(CCC(=O)[O-])C7=C6)N43
- NH4(+) (MNXM729302; chebi:28938), H4N, charge 1, SMILES [H][N+]([H])([H])[H]
- H2O (WATER; mnx:WATER), H2O, charge 0, SMILES [H]O[H]
EC numbers: 1.7.2.2 (nitrite reductase (cytochrome; ammonia-forming))

The same reaction in each source database:
- ModelSEED rxn26137 (nitrite reductase complex; RXN0-5198.c): 2 H2O + NH3 + 6 Cytochromes-C552-Ox = 7 H+ + Nitrite + 6 Cytochromes-C552-Red
- ModelSEED rxn26138 (nitrite reductase complex; RXN0-5198.p): 2 H2O + NH3 + 6 Cytochromes-C552-Ox = 7 H+ + Nitrite + 6 Cytochromes-C552-Red
